Organism: Bacillus subtilis 168
Source: DBTBS 4.1

Genes
Genes Synonyms Direction Genome position Function COG ID
glnR
+ 1877959..1878366 COG0789K
glnA
+ 1878425..1879759 COG0174E

Operon evidence: S1 nuclease mapping of the 5' and 3' end of the mRNA
Reference: Strauch MA, et al. (1988), Fisher SH, et al. (1984)
Comments: The S1 nuclease mapping of the 3' terminus showed that transcription ends in the TTTTTT stretch of the indicated terminator. The stem-loop downstream of glnR may be a readthrough terminator, or alternatively a transcriptional pause site or RNA processing site.

Promoters

Binding factor Regulation Location Absolute position Binding seq.(cis-element) Experimental evidence
GlnR Negative -58:-42 1877877..1877893 TGTTAAGAATCCTTACA Gutowski JC, et al. (1992): DB FT
GlnR Negative -35:-19 1877900..1877916 TGACACATAATATAACA Gutowski JC, et al. (1992): DB FT
SigA Promoter -49:+17 1877886..1877951 TCCTTACATCGTATTGACACATAATATAACATCACCTATAATGAAACTAAGTTAAGAAAAGGAGGA Strauch MA, et al. (1988): RO
TnrA Negative -58:-42 1877877..1877893 TGTTAAGAATCCTTACA Wray LV Jr, et al. (1996): DB
TnrA Negative -35:-19 1877900..1877916 TGACACATAATATAACA Wray LV Jr, et al. (1996): DB

Terminator

Terminator sequence Absolute position Position from stop codon Free energy [kcal/mol] Downstream of
CTCAATCCCTTGGCACTAAAAGTGTCAGGGGATTTTTTATGTTAATA
     >>>>>>>>>>>>   <<<<<<<<<<<<
1879768..1879794
9..35
-21.1
glnA
AGGGAATACATTCCGTCAAGGCGACATGTCCCGCTTCTTTCATTAATCC
 >>>>>>>>>>>>>>>>     <<<<<<<<<<
1878322..1878352
-44..-14
-11.2
glnR

Regulated operon: glnRA
